NRXN1 (Homo sapiens): relations recorded in Comparative Toxicogenomics Database
This database curates links between chemicals and genes. Its gene-to-gene pairs are inferred by rule, often only because both genes are linked to the same chemical, so the cited papers may not show a direct effect.

NRXN1 has its expression controlled by NOG [PMID 27188386].
NRXN1 has its state changed by ABCB1 [PMID 25728017, 28903495]; ALAD [PMID 16341691, 19515364, 20510440, 28903495, 30025905, 30081045]; ALDH2 [PMID 28212632, 28903495]; BACH1 [PMID 28903495, 36096218]; GCLM [PMID 25728017, 28903495]; GSTT1 [PMID 25728017, 28903495]; HECTD4 [PMID 28212632, 28903495]; MT2A [PMID 22005883, 28903495]; MYL2 [PMID 28212632, 28903495]; SLC11A2 [PMID 25483413, 28903495]; SLC4A7 [PMID 17687451, 28903495]; STIM1 [PMID 24953315, 28903495]; TRPC1 [PMID 24953315, 28903495]; VDR [PMID 19515364, 20692022, 23433214, 28903495].
NRXN1 is affected by 4,4'-sulfonyldiphenol [PMID 31601247]; 5-aza-2'-deoxycytidine [PMID 27624276]; Arsenic [PMID 25304211]; CGP 52608 [PMID 28238834]; N-acetyl-L-cysteine [PMID 27624276]; S-Adenosyl-L-methionine [PMID 27624276]; aflatoxin B1 [PMID 27153756, 30157460]; all-trans-retinoic acid [PMID 21934132]; antimycin A [PMID 33512557]; benzo[a]pyrene [PMID 21839799, 22316170, 27901495]; bis(2-ethylhexyl) phthalate [PMID 31163220]; bisphenol A [PMID 31601247]; bisphenol F [PMID 31601247]; deguelin [PMID 33512557]; dorsomorphin [PMID 27188386]; doxorubicin [PMID 29803840]; fenpyroximate [PMID 33512557]; fulvestrant [PMID 31601247]; glutathione [PMID 27624276]; hydrogen peroxide [PMID 27624276]; lead(0) [PMID 28903495]; methylmercury chloride [PMID 28001369]; nickel atom [PMID 24768652, 25583101]; ozone [PMID 35430440]; phenylmercury acetate [PMID 27188386].
NRXN1 is affected by picoxystrobin [PMID 33512557]; pyrimidifen [PMID 33512557]; rotenone [PMID 29955902, 37210002]; sodium arsenite [PMID 28589171]; tebufenpyrad [PMID 33512557]; thalidomide [PMID 32756504]; thifluzamide [PMID 33512557]; trichostatin A [PMID 24935251]; triclosan [PMID 30510588]; valproic acid [PMID 23179753, 24383497, 24935251, 25979313, 26272509, 27188386 and 2 more].
NRXN1 is in a complex with RORA.